opn8a (ZFIN:ZDB-GENE-151029-1)
GO-CAM causal activity model. Organism: Danio rerio.

Annotated activities:
- opn8a acts causally upstream of or within phototransduction [direct assay: PMID 26450929]